# BRCA1-associated ATM activator 1
KEGG ortholog K23112
Symbol: BRAT1

Diseases:
Symptomatic generalized epilepsies (H00577)
Neurodevelopmental disorder with structural brain abnormalities (H02470)

Functional classification:
KEGG Orthology (KO) > Brite Hierarchies > Protein families: genetic information processing > DNA repair and recombination proteins
DNA repair and recombination proteins > Eukaryotic type > DSBR (double strand breaks repair) > HR (homologous recombination) > Other HR factors

Genes in model organisms:
Homo sapiens (human): BRAT1
Mus musculus (house mouse): Brat1
Drosophila melanogaster (fruit fly): CG7044
Rattus norvegicus (rat): Brat1
Danio rerio (zebrafish): brat1

References:
Aglipay JA et al. ATM activation by ionizing radiation requires BRCA1-associated BAAT1. J Biol Chem 281:9710-8 (2006) doi:10.1074/jbc.M510332200
